ADAM18 (Homo sapiens): relations recorded in Comparative Toxicogenomics Database
This database curates links between chemicals and genes. Its gene-to-gene pairs are inferred by rule, often only because both genes are linked to the same chemical, so the cited papers may not show a direct effect.

ADAM18 is affected by CGP 52608 [PMID 28238834]; alpha phellandrene [PMID 25075043]; atrazine [PMID 22378314]; benzo[a]pyrene [PMID 27901495]; copper(II) sulfate [PMID 19549813]; folic acid [PMID 21867686]; triclosan [PMID 30510588]; valproic acid [PMID 28001369].
ADAM18 is in a complex with RORA.